MNXR113557: zeaxanthin:oxygen 15,15'-oxidoreductase (bond-cleaving, cis-isomerizing)

Reaction: all-trans-zeaxanthin + O2 = (3R)-all-trans-3-hydroxyretinal + (3R)-11-cis-3-hydroxyretinal
Mass and charge balanced.
Compounds:
- all-trans-zeaxanthin (MNXM1364630; chebi:27547), C40H56O2, charge 0, SMILES CC1=C(/C=C/C(C)=C/C=C/C(C)=C/C=C/C=C(C)/C=C/C=C(C)/C=C/C2=C(C)C[C@@H](O)CC2(C)C)C(C)(C)C[C@H](O)C1
- O2 (MNXM735438; chebi:15379), O2, charge 0, SMILES O=O
- (3R)-all-trans-3-hydroxyretinal (MNXM163625; chebi:52228), C20H28O2, charge 0, SMILES CC1=C(/C=C/C(C)=C/C=C/C(C)=C/C=O)C(C)(C)C[C@H](O)C1
- (3R)-11-cis-3-hydroxyretinal (MNXM733849; chebi:66898), C20H28O2, charge 0, SMILES CC1=C(/C=C/C(C)=C/C=C\C(C)=C\C=O)C(C)(C)C[C@H](O)C1
EC numbers: 1.13.11.65 (carotenoid isomerooxygenase)

The same reaction in each source database:
- KEGG R10192 (zeaxanthin:oxygen 15,15'-oxidoreductase (bond-cleaving, cis-isomerizing)): Zeaxanthin + Oxygen <=> (3R)-11-cis-3-Hydroxyretinal + (3R)-all-trans-3-Hydroxyretinal
- MetaCyc RXN-13355: zeaxanthin + dioxygen => (3R)-11-cis-3-hydroxyretinal + (3R)-all-trans-3-hydroxyretinal
- Rhea 33931: all-trans-zeaxanthin + O2 = (3R)-11-cis-3-hydroxyretinal + (3R)-all-trans-3-hydroxyretinal
- ModelSEED rxn40069 (zeaxanthin:oxygen 15,15'-oxidoreductase (bond-cleaving, cis-isomerizing)): O2 + Zeaxanthin = 11-cis-3-Hydroxyretinal + all-trans-3-Hydroxyretinal
- ModelSEED rxn48366: O2 + Zeaxanthin = (3R)-11-cis-3-hydroxyretinal + (3R)-all-trans-3-hydroxyretinal
